Tcp1: innate immunity interactions
Curated in InnateDB. Organism: Mus musculus.

- Eed physically associates with Tcp1 (physical association). coimmunoprecipitation, stem cell, embryo, PMID 24457600